MNXR130040: lactoylglutathione lyase

Reaction: S-Mandelylglutathione = glutathione + phenylglyoxal
Not balanced or not checked.
Compounds:
- S-Mandelylglutathione (MNXM165126; sabiorkM:25855)
- glutathione (MNXM490899; chebi:57925), C10H16N3O6S, charge -1, SMILES [NH3+][C@@H](CCC(=O)N[C@@H](CS)C(=O)NCC(=O)[O-])C(=O)[O-]
- phenylglyoxal (MNXM75004; chebi:88868), C8H6O2, charge 0, SMILES O=CC(=O)C1=CC=CC=C1
EC numbers: 4.4.1.5 (lactoylglutathione lyase)

The same reaction in each source database:
- SABIO-RK 10784: Reduced glutathione + Phenylglyoxal = S-Mandelylglutathione
